Pathway figure: A proposed model of tau hyperphosphorylation under the conditions of normal and impaired insulin signaling
Paper: Insulin-Mediated Changes in Tau Hyperphosphorylation and Autophagy in a Drosophila Model of Tauopathy and Neuroblastoma Cells. Shreyasi Chatterjee, et al. Front Neurosci. 2019;13:801. PMC6688711, F9
Text mining of the figure suggests these Drosophila melanogaster genes: Akt, Mgtor, tau, pat, Pa

Caption: Schematic of a proposed model of tau hyperphosphorylation under the conditions of normal and impaired insulin signaling. (A) Insulin signaling in a physiological environment activates AKT, which in turn inactivates GSK-3β and prevents tau hyperphosphorylation. Insulin also activates TOR pathway for cellular growth and maintains a basal level of autophagy for cell survival. (B) An impaired insulin signaling results in an inactivation of AKT and an activation of GSK-3βY216 resulting in tau hyperphosphorylation leading to the formation of insoluble tau aggregates. The pathological condition is exacerbated by an impaired clearance of toxic protein.
